EC 6.3.4.14: biotin carboxylase (BRENDA) (part 1 of 4)
Reaction: ATP + [biotin carboxyl-carrier protein]-biotin-N6-L-lysine + hydrogencarbonate- = ADP + phosphate + [biotin carboxyl-carrier protein]-carboxybiotin-N6-L-lysine
Class: Ligases > Forming carbon-nitrogen bonds > Other carbon-nitrogen ligases
Synonyms: More, Carboxylase, biotin, BC, ACC, BirA, biotin carboxylase (component of acetyl CoA carboxylase), AccA, PC-beta, biotin carboxylase, biotinoyl domain of acetyl-CoA carboxylase, AccC, AccBC
KEGG pathways: Nitrogen metabolism
MetaCyc pathways: 3-hydroxypropanoate cycle; 3-hydroxypropanoate/4-hydroxybutanate cycle; L-citrulline degradation; allantoin degradation IV (anaerobic); biotin-carboxyl carrier protein assembly; glyoxylate assimilation; guadinomine B biosynthesis
BRENDA pathways: biotin biosynthesis

Protein in Escherichia coli: studied in [Tipton 1988, Guchhait 1975, Climent 1986, Polakis 1972, Polakis 1974, Guchhait 1974a, Dimroth 1971, Dimroth 1970, Kondo 1991, Li 1992, Waldrop 1994a, Waldrop 1994b, Blanchard 1999a, Blanchard 1999b, Levert 2000, Kazuta 1998, Blanchard 1999c, Thoden 2000, Sloane 2001, Janiyani 2001, Sloane 2004, de Queiroz 2007, Bordelon 2009, Tong 2013, Novak 2011]; studied in [Brylinski 2014]; B [Guchhait 1974b]; accC (P24182) [Shen 2006, Nilsson Lill 2008, Mochalkin 2009, Chou 2009, Miller 2009, Chou 2011, Broussard 2013]; gene accC [Mochalkin 2008]; gene birA [Lee 2008]; substr. MG1655 [Smith 2012]
Reaction and mechanism in Escherichia coli: ATP + [biotin carboxyl-carrier protein]-biotin-N6-L-lysine + hydrogencarbonate- = ADP + phosphate + [biotin carboxyl-carrier protein]-carboxybiotin-N6-L-lysine (carboxylation proceeds via a carboxyphosphate intermediate) [Tipton 1988, Polakis 1972, Polakis 1974]; ATP + [biotin carboxyl-carrier protein]-biotin-N6-L-lysine + hydrogencarbonate- = ADP + phosphate + [biotin carboxyl-carrier protein]-carboxybiotin-N6-L-lysine (MgATP2- and HCO3- add to the enzyme randomly, followed by addition of biotin. Both HCO3- and MgATP2- add in rapid equilibrium) [Tipton 1988]; ATP + [biotin carboxyl-carrier protein]-biotin-N6-L-lysine + hydrogencarbonate- = ADP + phosphate + [biotin carboxyl-carrier protein]-carboxybiotin-N6-L-lysine (kinetic mechanism) [Blanchard 1999a]; ATP + [biotin carboxyl-carrier protein]-biotin-N6-L-lysine + hydrogencarbonate- = ADP + phosphate + [biotin carboxyl-carrier protein]-carboxybiotin-N6-L-lysine (mechanism) [Levert 2000]; ATP + [biotin carboxyl-carrier protein]-biotin-N6-L-lysine + hydrogencarbonate- = ADP + phosphate + [biotin carboxyl-carrier protein]-carboxybiotin-N6-L-lysine (reaction mechanism) [Thoden 2000]; ATP + [biotin carboxyl-carrier protein]-biotin-N6-L-lysine + hydrogencarbonate- = ADP + phosphate + [biotin carboxyl-carrier protein]-carboxybiotin-N6-L-lysine (catalytic mechanism) [Sloane 2001]
Natural substrates and products in Escherichia coli: ATP + biotin-carboxyl-carrier protein + HCO3- -> ? (the acetyl-CoA carboxylase catalyzes the first commited step in the biosynthesis of long chain fatty acids, the acetyl-CoA carboxylase system is composed of 3 components: 1. biotin carboxylase, 2. carboxyltransferase, 3. carboxylcarrier protein) [Waldrop 1994a]; ATP + biotin-carboxyl-carrier protein + HCO3- -> ADP + phosphate + carboxybiotin-carboxyl-carrier protein (long-chain fatty acid synthesis, in vivo biotin is covalently attached to the biotin-carboxyl-carrier protein) [Blanchard 1999a]; ATP + biotin-carboxyl-carrier protein + HCO3- -> ADP + phosphate + carboxybiotin-carboxyl-carrier protein (biosynthesis of long-chain fatty acids, in vivo biotin is attached to the carboxyl-carrier protein through an amide bond to a specific lysine residue) [Blanchard 1999b]; long-chain fatty acid synthesis [Levert 2000]; fatty acid synthesis [Kazuta 1998, Thoden 2000]; ATP + biotin-carboxyl-carrier protein + HCO3- -> ADP + phosphate + carboxybiotin-carboxyl-carrier protein (first half reaction of the first committed step in the biosynthesis of long-chain fatty acids, in vivo the biotin substrate is attached to biotin-carboxyl-carrier protein, natural substrate) [Blanchard 1999c]; ATP + biotin-carboxyl-carrier protein + HCO3- -> ADP + phosphate + carboxybiotin-carboxyl-carrier protein (long-chain fatty acid synthesis, in vivo biotin is linked to the biotin-carboxyl-carrier protein through an amide bond to a specific lysine residue) [Sloane 2001]; ATP + biotin-carboxyl-carrier protein + HCO3- -> ADP + phosphate + carboxybiotin-carboxyl-carrier protein (one component of the multienzyme complex acetyl-CoA carboxylase, catalyzes the ATP-dependent carboxylation of biotin, which is covalently attached to the biotin-carboxyl-carrier protein in vivo, fatty acid synthesis) [Janiyani 2001]; ATP + biotin-carboxyl-carrier protein + HCO3- -> ADP + phosphate + carboxybiotin-carboxyl-carrier protein (biotin carboxylase catalyzes the first half-reaction in the first committed step in long chain fatty acid biosynthesis, catalyzed by acetyl-CoA carboxylase) [Sloane 2004]; ATP + biotin-carboxyl-carrier protein + CO2 -> ADP + phosphate + carboxybiotin-carboxyl-carrier protein (biotin carboxylase catalyzes the ATP-dependent carboxylation of biotin and is one component of the multienzyme complex acetyl-CoA carboxylase that catalyzes the first committed step in fatty acid synthesis) [Nilsson Lill 2008]
Natural substrates and products in Escherichia coli: the reaction mechanism of the acetyl-CoA carboxylase proceeds via two half-reactions: the first half-reaction is catalyzed by biotin carboxylase, the second half-reaction is catalyzed by carboxyltransferase [Nilsson Lill 2008]; ATP + biotin-carboxyl-carrier protein + CO2 -> ADP + phosphate + carboxybiotin-carboxyl-carrier protein [Mochalkin 2008, Lee 2008]; ATP + biotin-carboxyl-carrier protein + HCO3- -> ADP + phosphate + carboxybiotin-carboxyl-carrier protein [Tong 2013, Smith 2012, Chou 2011, Novak 2011, Broussard 2013]
Substrates and products in Escherichia coli: ADP + phosphate + [biotin carboxyl-carrier protein]-carboxybiotin-N6-L-lysine <=> ATP + [biotin carboxyl-carrier protein]-biotin-N6-L-lysine + hydrogencarbonate (ADP in form of MgADP-) [Tipton 1988]; ADP + phosphate + [biotin carboxyl-carrier protein]-carboxybiotin-N6-L-lysine <=> ATP + [biotin carboxyl-carrier protein]-biotin-N6-L-lysine + hydrogencarbonate (ADP in form of MnADP-) [Tipton 1988]; ATP + biotin-carboxyl-carrier protein + HCO3- -> ADP + phosphate + carboxybiotin-carboxyl-carrier protein [Tipton 1988, Guchhait 1975, Polakis 1972, Polakis 1974, Guchhait 1974a, Guchhait 1974b, Dimroth 1971, Dimroth 1970, Kondo 1991, Li 1992, Waldrop 1994a, Waldrop 1994b]; ATP + [biotin carboxyl-carrier protein]-biotin-N6-L-lysine + hydrogencarbonate <=> ADP + phosphate + [biotin carboxyl-carrier protein]-carboxybiotin-N6-L-lysine (ATP in form of MnATP2-) [Tipton 1988]; ATP + [biotin carboxyl-carrier protein]-biotin-N6-L-lysine + hydrogencarbonate <=> ADP + phosphate + [biotin carboxyl-carrier protein]-carboxybiotin-N6-L-lysine (ATP in form of MgATP2-) [Tipton 1988]; ATP + [biotin carboxyl-carrier protein]-biotin-N6-L-lysine + hydrogencarbonate <=> ADP + phosphate + [biotin carboxyl-carrier protein]-carboxybiotin-N6-L-lysine (ATP in form of CoATP2-) [Tipton 1988]; enzyme catalyzes ATP-hydrolysis in absence of biotin [Tipton 1988, Guchhait 1975]; ATP + biotin + HCO3- -> ADP + phosphate + carboxybiotin (ATP in form of MgATP2-) [Guchhait 1975, Dimroth 1970]; ATP + D-(+)-biotin + HCO3- -> ADP + phosphate + carboxybiotin (L-biotin is completely inactive) [Guchhait 1975, Guchhait 1974b]; GTP + biotin-carboxyl-carrier protein + HCO3- -> GDP + phosphate + carboxybiotin-carboxyl-carrier protein [Guchhait 1975]; GTP + D-biotin + HCO3- -> GDP + phosphate + carboxybiotin [Guchhait 1975]; ATP + D-(+)-biotin + HCO3- -> ADP + phosphate + carboxybiotin (sequential mechanism, in which HCO3- is activated by ATP in a first step) [Climent 1986]; ATP + 1'-N-carboxy-D-biotin + HCO3- -> ADP + phosphate + ? (the 1'-ureido-N position of biotin is the enzymatic site of carboxylation) [Guchhait 1974a]; ATP + D-(+)-biotin + HCO3- -> ADP + phosphate + carboxybiotin [Dimroth 1970]; ATP + biotin + HCO3- -> ADP + phosphate + carboxybiotin (biotin carboxylase component of the multienzyme complex acetyl-CoA carboxylase, also utilizes free biotin as substrate) [Blanchard 1999a]; ATP + biotin-carboxyl-carrier protein + HCO3- <=> ADP + phosphate + carboxybiotin-carboxyl-carrier protein (biotin carboxylase component of the multienzyme complex acetyl-CoA carboxylase, catalyzes the first half-reaction of the reaction catalyzed by acetyl-CoA carboxylase, the ATP-dependent carboxylation of biotin, ordered addition of substrates with ATP binding first followed by bicarbonate and then biotin) [Blanchard 1999a]
Substrates and products in Escherichia coli: ADP + carbamoyl phosphate -> ATP + carbamate (biotin carboxylase catalyzes an ATP synthesis reaction, in which a phosphate group is transferred from carbamoyl phosphate to ADP forming ATP and carbamate; product: carbamate rapidly decomposes into carbon dioxide and ammonia) [Blanchard 1999b, Levert 2000, Sloane 2001]; ATP + biotin + HCO3- -> ADP + phosphate + carboxybiotin (utilizes free biotin as substrate) [Blanchard 1999b]; ATP + biotin-carboxyl-carrier protein + HCO3- <=> ADP + phosphate + carboxybiotin-carboxyl-carrier protein (one component of the multienzyme complex acetyl-CoA carboxylase, catalyzes the ATP-dependent carboxylation of biotin, active site structure, binding of biotin accelerates the rate of ATP hydrolysis about 1100fold: substrate-induced synergism) [Blanchard 1999b]; in the absence of biotin biotin carboxylase catalyzes a bicarbonate-dependent ATPase reaction at a 1100fold slower rate than in the presence of biotin [Blanchard 1999b]; ATP + biotin + HCO3- -> ADP + phosphate + carboxybiotin (also utilizes free biotin as substrate) [Levert 2000, Thoden 2000]; ATP + biotin-carboxyl-carrier protein + HCO3- <=> ADP + phosphate + carboxybiotin-carboxyl-carrier protein (one component of the multienzyme complex acetyl-CoA carboxylase, catalyzes the ATP-dependent carboxylation of biotin, for that biotin must be deprotonated at its N1 position, mechanism for deprotonation of biotin, bicarbonate is the source of CO2, Lys-238 plays a role in the carboxylation reaction, Cys-230 and Lys-238 do not act as an acid-base pair in the deprotonation of biotin, but may be involved in ATP binding) [Levert 2000]; biotin carboxylase catalyzes a slow bicarbonate-dependent ATP hydrolysis reaction in the absence of biotin [Levert 2000]; ATP + biotin + HCO3- -> ADP + phosphate + carboxybiotin [Kazuta 1998, Chou 2009, Bordelon 2009]; ATP + biotin-carboxyl-carrier protein + HCO3- -> ADP + phosphate + carboxybiotin-carboxyl-carrier protein (Lys-238 interacts with the gamma-phosphate group of ATP but is not involved in catalysis, BC is a subunit of acetyl-CoA carboxylase and mediates the carboxylation of enzyme-bound biotin) [Kazuta 1998]; ATP + biotin + HCO3- -> ADP + phosphate + carboxybiotin (free biotin, 8000fold lower activity than with the C-terminal 87 amino acids of the biotinylated biotin-carboxyl-carrier protein, biotin carboxylase activity of acetyl-CoA carboxylase) [Blanchard 1999c]; ATP + biotin-carboxyl-carrier protein + HCO3- <=> ADP + phosphate + carboxybiotin-carboxyl-carrier protein (the biotin carboxylase component of acetyl-CoA carboxylase catalyzes the first half-reaction of the reaction catalyzed by acetyl-CoA carboxylase, the half-reaction involves the phosphorylation of bicarbonate by ATP to form a carboxyphosphate intermediate, followed by transfer of the carboxyl group to biotin to form carboxybiotin, in vivo biotin is attached to biotin-carboxyl-carrier protein, the C-terminal 87 amino acids of the biotinylated biotin-carboxyl-carrier protein form a domain that acts as excellent substrate) [Blanchard 1999c]
Substrates and products in Escherichia coli: ATP + biotin-carboxyl-carrier protein + HCO3- <=> ADP + phosphate + carboxybiotin-carboxyl-carrier protein (biotin carboxylase is one of three distinct components of acetyl-CoA carboxylase, carboxylation of the ureido ring of biotin at the N-1 position, reaction mechanism, domain structure, the biotin carboxylase B-domain moves as a result of ATP binding, enzyme structure) [Thoden 2000]; ATP + biotin + HCO3- -> ADP + phosphate + carboxybiotin (also uses free biotin as substrate) [Sloane 2001]; ATP + biotin-carboxyl-carrier protein + HCO3- <=> ADP + phosphate + carboxybiotin-carboxyl-carrier protein (the biotin carboxylase component of acetyl-CoA carboxylase catalyzes the ATP-dependent carboxylation of biotin using bicarbonate as the carboxylate source, Lys-116, Lys-159, His-209 and Glu-276 are involved in ATP binding and in catalysis orienting ATP in a conformation that allows for optimal catalysis, mechanism) [Sloane 2001]; in the absence of biotin biotin carboxylase catalyzes a bicarbonate-dependent ATP hydrolysis at a slow rate [Sloane 2001]; ATP + biotin + HCO3- -> ADP + phosphate + carboxybiotin (utilizes free biotin as substrate in vitro) [Janiyani 2001]; ATP + biotin-carboxyl-carrier protein + HCO3- -> ADP + phosphate + carboxybiotin-carboxyl-carrier protein (one component of the multienzyme complex acetyl-CoA carboxylase, catalyzes the ATP-dependent carboxylation of biotin, two complete active sites per homodimer) [Janiyani 2001]; ADP + carbamoyl phosphate <=> ATP + carbamate (biotin carboxylase catalyzes the formation of ATP from ADP and carbamoyl phosphate) [Sloane 2004]; ATP + biotin + HCO3- <=> ADP + phosphate + carboxybiotin (utilizes free biotin as substrate) [Sloane 2004]; ATP + biotin-carboxyl-carrier protein + HCO3- <=> ADP + phosphate + carboxybiotin-carboxyl-carrier protein (ATP-dependent carboxylation of biotin using bicarbonate as the carboxylate source, component of the multifunctional acetyl-CoA carboxylase, roles of Arg-338 and Lys-238 in the carboxyl transfer to biotin, Arg-338 serves to orient the carboxyphosphate intermediate for optimal carboxylation of biotin) [Sloane 2004]; in absence of biotin enzyme also catalyzes a slow bicarbonate-dependent ATP hydrolysis [Sloane 2004]; ATP + biotin-carboxyl-carrier protein + CO2 -> ADP + phosphate + carboxybiotin-carboxyl-carrier protein (mathematical modeling and numerical simulations of the kinetics of wild-type, hybrid dimers, and mutant homodimers of biotin carboxylase are performed. Numerical simulations of biotin carboxylase kinetics are the most similar to the experimental data when an oscillating active site model is used. In contrast, alternative models where the active sites are independent do not agree with the experimental data. Thus, the numerical simulations of the proposed kinetic model support the hypothesis that the two active sites of biotin carboxylase alternate their catalytic cycles) [de Queiroz 2007]
Substrates and products in Escherichia coli: ATP + biotin-carboxyl-carrier protein + CO2 -> ADP + phosphate + carboxybiotin-carboxyl-carrier protein [Shen 2006]; ATP + biotin-carboxyl-carrier protein + CO2 -> ADP + phosphate + carboxybiotin-carboxyl-carrier protein (in Gram-negative and Gram-positive bacteria biotin carboxylase, carboxyltransferase, and the biotin carboxyl carrier protein are separate proteins) [Nilsson Lill 2008]; molecular dynamics simulations of wild-type enzyme and active-site mutant E288K, overview [Nilsson Lill 2008]; active site structure, substrate binding and structure-function relationship analysis, overview [Mochalkin 2008]; ATP + biotin-carboxyl-carrier protein + CO2 -> ADP + phosphate + carboxybiotin-carboxyl-carrier protein (the biotinoyl domain interacts with the biotin-carboxyl-carrier protein, BCCP, biotin must be attached to ACC to produce a functional enzyme) [Lee 2008]; mechanism of ACC holoenzyme function, structure of the biotinoyl domain, overview. In thei BCCP, Glu 119 and Glu147 interact with the basic residues in BirA, overview [Lee 2008]
Cofactors in Escherichia coli: ATP [Blanchard 1999a, Mochalkin 2008, Tong 2013, Smith 2012, Chou 2011, Novak 2011, Broussard 2013]; ATP (ATP-dependent, Cys-230 and Lys-238 may be involved in binding ATP) [Levert 2000]; ATP (Lys-238 is an ATP-binding residue and interacts with the gamma-phosphate group of ATP, electrostatic interaction) [Kazuta 1998]; ATP (ATP-dependent, mode of binding, Lys-116, His-236 and Glu-201 are involved in binding ATP, the biotin carboxylase B-domain moves as a result of ATP binding) [Thoden 2000]; ATP (Lys-116, Lys-159, His-209 and Glu-276 are involved in ATP binding) [Sloane 2001]; ATP (ATP-dependent) [Janiyani 2001, Nilsson Lill 2008, Lee 2008]
Metals and ions in Escherichia coli: Co2+ (divalent metal ion required, Mg2+, Mn2+ or Co2+) [Tipton 1988, Guchhait 1975, Guchhait 1974b]; Mg2+ (divalent metal ion required, Mg2+, Mn2+ or Co2+) [Tipton 1988, Guchhait 1975, Guchhait 1974b]; Mg2+ (Km: 0.57 mM) [Tipton 1988]; Mn2+ (divalent metal ion required, Mg2+, Mn2+ or Co2+) [Tipton 1988, Guchhait 1975, Guchhait 1974b]; Mn2+ (Km: 0.11 mM) [Tipton 1988]; K+ (required) [Climent 1986]; Mg2+ (required) [Climent 1986, Polakis 1974, Novak 2011]; Mg2+ (requirement) [Blanchard 1999a, Levert 2000, Blanchard 1999c, Thoden 2000, Sloane 2004]; Mg2+ (requires two equivalents of magnesium for activity) [Blanchard 1999b]; Mg2+ (requires two equivalents of magnesium for activity, one is complexed to ATP, the role of the other is unknown) [Sloane 2001]; Mg2+ (coordinating interactions of active-site metal ions in wild-type and mutant enzymes, Mg2+ is bridged between the alpha- and gamma-phosphoryl group of ATP and coordinated to E288, E276, and a water molecule, detailed overview) [Nilsson Lill 2008]; Mg2+ (binding sites structure) [Mochalkin 2008]; Mg2+ [Lee 2008]; Ca2+ (contains Ca2+) [Chou 2011]; Mg2+ (dependent on) [Chou 2011]
Activators (+) in Escherichia coli: ethanol (maximal activation, 10fold, at 15% v/v. Inactivation at 20% v/v) [Guchhait 1974b]; ethanol (maximal activation, 11fold at 15%) [Dimroth 1970]; biotin (required for activation of the ATP synthesis reaction with carbamoyl phosphate and ADP as substrates, E211, E288, N290 and R292 are responsible, at least in part, for the substrate-induced synergism by biotin, activation via a conformational change of enzyme) [Blanchard 1999b]; biotin (activates the ATP synthesis reaction with ADP and carbamoyl phosphate as substrates) [Levert 2000, Sloane 2001]; biotin (substrate-induced synergism, the reaction in presence of biotin is 1100fold faster than in its absence) [Mochalkin 2008]
Inhibitors (-) in Escherichia coli: 2-Pyridyl disulfide [Tipton 1988]; NEM [Tipton 1988]; Thionucleotides [Tipton 1988]; ADP [Guchhait 1975, Chou 2011]; GDP [Guchhait 1975]; Co2+ (above 2 mM) [Guchhait 1974b]; ethanol (maximal activation, 10fold, at 15% v/v. Inactivation at 20% v/v) [Guchhait 1974b]; Mn2+ (above 2 mM) [Guchhait 1974b]; biotin (above 300 mM, noncompetitive substrate inhibitor) [Blanchard 1999a]; no substrate inhibition by ATP [Blanchard 1999a]; Phosphonoacetate (competitive inhibition versus ATP, noncompetitive versus bicarbonate) [Blanchard 1999a]; phosphonoacetate linked to the 1'-nitrogen of biotin (reaction intermediate analog, modest inhibition, competitive versus ATP, noncompetitive versus biotin) [Blanchard 1999a]; N-ethylmaleimide (pH-dependent inhibition, reacts with Lys-238) [Levert 2000]; adenosine diphosphopyridoxal (ATP, ADP, inorganic phosphate and bicarbonate protect against inhibition) [Kazuta 1998]; not inhibited by PLP [Kazuta 1998]; 2-amino-N,N-dibenzyl-1,3-oxazole-5-carboxamide (minimal inhibitory concentration above 64 microg per ml for wild-type, 16 microg per ml for mutant with targeted knock-out of efflux pump tolC and imp gene disruption) [Mochalkin 2009]; 2-amino-N-(2,3-dihydro-1,4-benzodioxin-6-ylmethyl)-N-(2-methylbenzyl)-1,3-oxazole-5-carboxamide (minimal inhibitory concentration above 64 microg per ml for wild-type, 8 microg per ml for mutant with targeted knock-out of efflux pump tolC and imp gene disruption) [Mochalkin 2009]; 6-(2,6-dibromophenyl)pyrido[2,3-d]pyrimidine-2,7-diamine (minimal inhibitory concentration 16 microg per ml for wild-type, 0.125 microg per ml for mutant with targeted knock-out of efflux pump tolC and imp gene disruption) [Mochalkin 2009]; 6-(2,6-dibromophenyl)pyrido[2,3-d]pyrimidine-2,7-diamine (targets the ATP-binding site of biotin carboxylase. Biophysics of binding, crystallization data. Effective in vivo and in vitro, selective for bacterial biotin carboxylase. Pharmacological studies in rat and mouse) [Miller 2009]; 6-(2,6-dimethoxyphenyl)pyrido[2,3-d]pyrimidine-2,7-diamine (targets the ATP-binding site of biotin carboxylase. Biophysics of binding, crystallization data. Effective in vivo and in vitro, selective for bacterial biotin carboxylase. Pharmacological studies in rat and mouse) [Miller 2009]; ATP (the catalytic activity can be inhibited by ATP at high concentrations) [Tong 2013]; ATP (ATP shows substrate inhibition which is competitive against bicarbonate) [Chou 2011]; CTP (less than 40% residual activity at 20 mM) [Chou 2011]
Inhibitors (-) in Escherichia coli: GTP (less than 40% residual activity at 20 mM) [Chou 2011]; TTP (less than 40% residual activity at 20 mM) [Chou 2011]; docking studies of amino-oxazole inhibitors to biotin carboxylase from Escherichia coli, Haemophilus influenzae, Pseudomonas aeruginosa, Enterococcus faecalis, Staphylococcus aureus and others. Binding of the amino-oxazole anchor is stabilized by a network of hydrogen bonds to residues 201, 202 and 204. Halogenated aromatic moieties attached to the amino-oxazole scaffold enhance interactions with a hydrophobic pocket formed by residues 157, 169, 171 and 203. Larger substituents reach deeper into the binding pocket to form additional hydrogen bonds with the side chains of residues 209 and 233 [Brylinski 2014]
Ki in Escherichia coli: 7 mM for Phosphonoacetate [Blanchard 1999a]; 8 mM for phosphonoacetate linked to the 1'-nitrogen of biotin [Blanchard 1999a]; 27 mM for ATP (wild type enzyme, in 100 mM HEPES (pH 8.0), 5 mM MgCl2, at 30°C) [Chou 2011]
IC50 in Escherichia coli: 0.000005 mM for 6-(2,6-dibromophenyl)pyrido[2,3-d]pyrimidine-2,7-diamine (or below, wild-type) [Miller 2009]; 0.000028 mM for 6-(2,6-dimethoxyphenyl)pyrido[2,3-d]pyrimidine-2,7-diamine (wild-type) [Miller 2009]; 0.00016 mM for 6-(2,6-dibromophenyl)pyrido[2,3-d]pyrimidine-2,7-diamine (mutant H438P) [Miller 2009]; 0.00056 mM for 6-(2,6-dibromophenyl)pyrido[2,3-d]pyrimidine-2,7-diamine (mutant I437T) [Miller 2009]; 0.0012 mM for 6-(2,6-dimethoxyphenyl)pyrido[2,3-d]pyrimidine-2,7-diamine (wild-type) [Miller 2009]; 0.0073 mM for 6-(2,6-dimethoxyphenyl)pyrido[2,3-d]pyrimidine-2,7-diamine (wild-type) [Miller 2009]
KM in Escherichia coli: 0.00126 mM for ADP [Tipton 1988]; 0.0025 mM for ATP [Tipton 1988]; 0.0076 mM for ATP [Tipton 1988]; 0.0398 mM for ADP [Tipton 1988]; 0.0546 mM for ATP [Tipton 1988]; 0.11 mM for ATP [Guchhait 1975, Dimroth 1970]; 2.9 mM for HCO3- [Guchhait 1975, Dimroth 1970]; 170 mM for D-(+)-biotin [Guchhait 1975, Dimroth 1970]; ordered kinetic mechanism [Blanchard 1999a]; 134 mM for biotin [Blanchard 1999a]; 0.08 mM for ADP (pH 8, 25°C, wild-type enzyme, ATP synthesis reaction with carbamoyl phosphate as cosubstrate) [Blanchard 1999b]; 0.18 mM for ADP (pH 8, 25°C, E211A mutant, ATP synthesis reaction with carbamoyl phosphate as cosubstrate) [Blanchard 1999b]; 0.23 mM for ADP (pH 8, 25°C, E288A mutant, ATP synthesis reaction with carbamoyl phosphate as cosubstrate) [Blanchard 1999b]; 0.4 mM for ADP (pH 8, 25°C, N290A mutant, ATP synthesis reaction with carbamoyl phosphate as cosubstrate) [Blanchard 1999b]; 0.51 mM for Carbamoyl phosphate (pH 8, 25°C, E211A mutant, ATP synthesis reaction with ADP as cosubstrate) [Blanchard 1999b]; 0.83 mM for ADP (pH 8, 25°C, R292A mutant, ATP synthesis reaction with carbamoyl phosphate as cosubstrate) [Blanchard 1999b]; 2.3 mM for Carbamoyl phosphate (pH 8, 25°C, E288A mutant, ATP synthesis reaction with ADP as cosubstrate) [Blanchard 1999b]; 2.8 mM for Carbamoyl phosphate (pH 8, 25°C, R292A mutant, ATP synthesis reaction with ADP as cosubstrate) [Blanchard 1999b]; 11.2 mM for Carbamoyl phosphate (pH 8, 25°C, wild-type enzyme, ATP synthesis reaction with ADP as cosubstrate) [Blanchard 1999b]; 33.6 mM for biotin (pH 8, 25°C, E211A mutant) [Blanchard 1999b]; 60.1 mM for biotin (pH 8, 25°C, N290A mutant) [Blanchard 1999b]; 67.6 mM for biotin (pH 8, 25°C, E288A mutant) [Blanchard 1999b]; 123.6 mM for biotin (pH 8, 25°C, R292A mutant) [Blanchard 1999b]; 134 mM for biotin (pH 8, 25°C, wild-type enzyme) [Blanchard 1999b]; 0.081 mM for ATP (25°C, wild-type enzyme, bicarbonate-dependent ATP hydrolysis in the absence of biotin) [Levert 2000]; 0.37 mM for HCO3- (25°C, wild-type enzyme, bicarbonate-dependent ATP hydrolysis in the absence of biotin) [Levert 2000]; 0.7 mM for HCO3- (25°C, C230A mutant, bicarbonate-dependent ATP hydrolysis in the absence of biotin) [Levert 2000]; 4.23 mM for ATP (25°C, C230A mutant, bicarbonate-dependent ATP hydrolysis in the absence of biotin) [Levert 2000]; 6.87 mM for ATP (25°C, K238Q mutant, bicarbonate-dependent ATP hydrolysis in the absence of biotin) [Levert 2000]; 122 mM for biotin (25°C, free biotin, wild-type enzyme) [Levert 2000]
KM in Escherichia coli: 167 mM for biotin (25°C, free biotin, C230A mutant) [Levert 2000]; 0.17 mM for ATP (wild-type BC) [Kazuta 1998]; 1.8 mM for HCO3- (wild-type BC) [Kazuta 1998]; 3.7 mM for HCO3- (K238A mutant) [Kazuta 1998]; 3.9 mM for HCO3- (K238Q mutant) [Kazuta 1998]; 6.8 mM for HCO3- (K238R mutant) [Kazuta 1998]; 8.6 mM for ATP (K238Q mutant) [Kazuta 1998]; 13 mM for ATP (K238R mutant) [Kazuta 1998]; 21 mM for ATP (K238A mutant) [Kazuta 1998]; 140 mM for biotin (K238Q mutant) [Kazuta 1998]; 160 mM for biotin (wild-type BC) [Kazuta 1998]; 180 mM for biotin (K238A and K238R mutant) [Kazuta 1998]; 0.16 mM for biotin-carboxyl-carrier protein (C-terminal 87 amino acids of the biotinylated biotin-carboxyl-carrier protein) [Blanchard 1999c]; 84.8 mM for biotin (free biotin) [Blanchard 1999c]; 0.19 mM for ADP (pH 8, 25°C, wild-type enzyme, ATP synthesis reaction with carbamoyl phosphate as cosubstrate) [Sloane 2001]; 4.8 mM for Carbamoyl phosphate (pH 8, 25°C, wild-type enzyme, ATP synthesis reaction with ADP as cosubstrate) [Sloane 2001]; 125 mM for biotin (pH 8, 25°C, K159Q mutant) [Sloane 2001]; 134 mM for biotin (wild-type enzyme) [Sloane 2001, Sloane 2004]; 137 mM for biotin (pH 8, 25°C, E276Q mutant) [Sloane 2001]; 147 mM for biotin (pH 8, 25°C, K116A mutant) [Sloane 2001]; 1234 mM for biotin (pH 8, 25°C, H209A mutant) [Sloane 2001]; 60.1 mM for biotin (N290A mutant, homodimer) [Janiyani 2001]; 64 mM for biotin (pH 8, 25°C, hybrid dimer K238Q/WT) [Janiyani 2001]; 123.6 mM for biotin (R292A mutant, homodimer) [Janiyani 2001]; 192.7 mM for biotin (pH 8, 25°C, wild-type enzyme, homodimer) [Janiyani 2001]; kinetic data [Sloane 2004]; 25 mM for biotin (R338S mutant) [Sloane 2004]; 56 mM for biotin (M169K mutant) [Sloane 2004]; 143 mM for biotin (R338Q mutant) [Sloane 2004]; 0.093 mM for ATP (biotin-dependent ATP hydrolysis, mutant enzyme E23R) [Shen 2006]; 0.0948 mM for ATP (biotin-dependent ATP hydrolysis, mutant enzyme R19E) [Shen 2006]; 0.1049 mM for ATP (biotin-dependent ATP hydrolysis, mutant enzyme F363A) [Shen 2006]; 0.1152 mM for ATP (biotin-dependent ATP hydrolysis, wild-type enzyme) [Shen 2006]; 16.2 mM for HCO3- (pH 8.5, wild-type) [Chou 2009]; 18.9 mM for HCO3- (pH 8.5, mutant R338A) [Chou 2009]; 22.7 mM for biotin (pH 7.4, mutant E296A) [Chou 2009]; 35.1 mM for biotin (pH 7.4 wild-type) [Chou 2009]; 41.8 mM for biotin (pH 7.4, mutant R338A) [Chou 2009]; 57.5 mM for HCO3- (pH 8.5, mutant E296A) [Chou 2009]; 0.5 mM for HCO3- (mutant G165V/G166V, pH 8.0, 25°C) [Bordelon 2009]
KM in Escherichia coli: 0.8 mM for HCO3- (mutant G166V, pH 8.0, 25°C) [Bordelon 2009]; 1.7 mM for HCO3- (mutant G165V, pH 8.0, 25°C) [Bordelon 2009]; 3.3 mM for ATP (mutant G165V, pH 8.0, 25°C) [Bordelon 2009]; 3.4 mM for ATP (mutant G166V, pH 8.0, 25°C) [Bordelon 2009]; 3.8 mM for ATP (mutant G165V/G166V, pH 8.0, 25°C) [Bordelon 2009]; 186 mM for biotin (mutant G166V, pH 8.0, 25°C) [Bordelon 2009]; 256 mM for biotin (mutant G165V, pH 8.0, 25°C) [Bordelon 2009]; 321 mM for biotin (mutant G165V/G166V, pH 8.0, 25°C) [Bordelon 2009]; 0.1-2 mM for ATP (mutant enzyme R16E, in 100 mM HEPES (pH 8.0), 5 mM MgCl2, at 30°C) [Chou 2011]; 0.1-2 mM for ATP (wild type enzyme, in 100 mM HEPES (pH 8.0), 5 mM MgCl2, at 30°C) [Chou 2011]; 1.9 mM for HCO3- (wild type enzyme, with 1.5 mM Mg-ATP, in 100 mM HEPES (pH 8.0), at 30°C) [Chou 2011]; 5 mM for HCO3- (wild type enzyme, with 7.5 mM Mg-ATP, in 100 mM HEPES (pH 8.0), at 30°C) [Chou 2011]; 6.5 mM for HCO3- (wild type enzyme, with 10 mM Mg-ATP, in 100 mM HEPES (pH 8.0), at 30°C) [Chou 2011]; 11.4 mM for HCO3- (wild type enzyme, with 20 mM Mg-ATP, in 100 mM HEPES (pH 8.0), at 30°C) [Chou 2011]

References:
[Tipton 1988] Tipton, P.A.; Cleland, W.W. Catalytic mechanism of biotin carboxylase: steady-state kinetic investigation (1988), Biochemistry, 27, 4317-4325.
[Guchhait 1975] Guchhait, R.B.; Polakis, S.E.; Lane, M.D. Biotin carboxylase component of acetyl-CoA carboxylase from Escherichia coli (1975), Methods Enzymol., 35B, 25-31.
[Climent 1986] Climent, I.; Rubio, V. ATPase activity of biotin carboxylase provides evidence for initial activation of HCO3- by ATP in the carboxylation of biotin (1986), Arch. Biochem. Biophys., 251, 465-470.
[Polakis 1972] Polakis, S.E.; Guchhait, R.B.; Lane, M.D. On the possible involvement of a carbonyl phosphate intermediate in the adenosine triphosphate-dependent carboxylation of biotin (1972), J. Biol. Chem., 247, 1335-1337.
[Polakis 1974] Polakis, S.E.; Guchhait, R.B.; Zwergel, E.E.; Lane, M.D. Acetyl coenzyme A carboxylase system of Escherichia coli. Studies on the mechanism of the biotin carboxylase- and carboxyltransferase-catalyzed reactions (1974), J. Biol. Chem., 249, 6657-6667.
[Guchhait 1974a] Guchhait, R.B.; Polakis, S.E.; Hollis, D.; Fenselau, C.; Lane, M.D. Acetyl coenzyme A carboxylase system of Escherichia coli. Site of carboxylation of biotin and enzymatic reactivity of 1'-N-(ureido)-carboxybiotin derivatives (1974), J. Biol. Chem., 24 9, 6646-6656.
[Guchhait 1974b] Guchhait, R.B.; Polakis, S.E.; Dimroth, P.; Stoll, E.; Moss, J.; Lane, M.D. Acetyl coenzyme A carboxylase system of Escherichia coli. Purification and properties of the biotin carboxylase, carboxyltransferase, and carboxyl carrier protein components (1974), J. Biol. Chem., 249, 6633-6645.
[Dimroth 1971] Dimroth, P.; Guchhait, R.B.; Lane, M.D. Crystallization of biotin carboxylase, a component enzyme of the acetyl-CoA carboxylase system from Escherichia coli (1971), Hoppe-Seyler's Z. Physiol. Chem., 352, 351-354.
[Dimroth 1970] Dimroth, P.; Guchhait, R.B.; Stoll, E.; Lane, M.D. Enzymatic carboxylation of biotin: molecular and catalytic properties of a component enzyme of acetyl CoA carboxylase (1970), Proc. Natl. Acad. Sci. USA, 67, 1353-1360.
[Kondo 1991] Kondo, H.; Shiratsuchi, K.; Yoshimoto, T.; Masuda, T.; Kitazono, A.; Tsuru, D.; Anai, M.; Sekiguchi, M.; Tanabe, T. Acetyl-CoA carboxylase from Escherichia coli: gene organization and nucleotide sequence of the biotin carboxylase subunit (1991), Proc. Natl. Acad. Sci. USA, 88, 9730-9733.
[Li 1992] Li, S.J.; Cronan, J.E. The gene encoding the biotin carboxylase subunit of Escherichia coli acetyl-CoA carboxylase (1992), J. Biol. Chem., 267, 855-863.
[Waldrop 1994a] Waldrop, G.; Holden, H.M.; Rayment, I. Preliminary X-ray crystallographic analysis of biotin carboxylase isolated from Escherichia coli (1994), J. Mol. Biol., 235, 367-369.
[Waldrop 1994b] Waldrop, G.L.; Rayment, I.; Holden, H.M. Three-dimensional structure of the biotin carboxylase subunit of the acetyl-CoA carboxylase (1994), Biochemistry, 33, 10249-10256.
[Blanchard 1999a] Blanchard, C.Z.; Amspacher, D.; Strongin, R.; Waldrop, G.L. Inhibition of biotin carboxylase by a reaction intermediate analog: implications for the kinetic mechanism (1999), Biochem. Biophys. Res. Commun., 266, 466-471.
[Blanchard 1999b] Blanchard, C.Z.; Lee, Y.M.; Frantom, P.A.; Waldrop, G.L. Mutations at four active site residues of biotin carboxylase abolish substrate-induced synergism by biotin (1999), Biochemistry, 38, 3393-3400.
[Levert 2000] Levert, K.L.; Lloyd, R.B.; Waldrop, G.L. Do cysteine 230 and lysine 238 of biotin carboxylase play a role in the activation of biotin? (2000), Biochemistry, 39, 4122-4128.
[Kazuta 1998] Kazuta, Y.; Tokunaga, E.; Aramaki, E.; Kondo, H. Identification of lysine-238 of Escherichia coli biotin carboxylase as an ATP-binding residue (1998), FEBS Lett., 427, 377-380.
[Blanchard 1999c] Blanchard, C.Z.; Chapman-Smith, A.; Wallace, J.C.; Waldrop, G.L. The biotin domain peptide from the biotin carboxyl carrier protein of Escherichia coli acetyl-CoA carboxylase causes a marked increase in the catalytic efficiency of biotin carboxylase and carboxyltransferase relative to free biotin (1999), J. Biol. Chem., 274, 31767-31769.
[Thoden 2000] Thoden, J.B.; Blanchard, C.Z.; Holden, H.M.; Waldrop, G.L. Movement of the biotin carboxylase B-domain as a result of ATP binding (2000), J. Biol. Chem., 275, 16183-16190.
[Sloane 2001] Sloane, V.; Blanchard, C.Z.; Guillot, F.; Waldrop, G.L. Site-directed mutagenesis of ATP binding residues of biotin carboxylase. Insight into the mechanism of catalysis (2001), J. Biol. Chem., 276, 24991-24996.
[Janiyani 2001] Janiyani, K.; Bordelon, T.; Waldrop, G.L.; Cronan, J.E., Jr. Function of Escherichia coli biotin carboxylase requires catalytic activity of both subunits of the homodimer (2001), J. Biol. Chem., 276, 29864-29870.
[Sloane 2004] Sloane, V.; Waldrop, G.L. Kinetic characterization of mutations found in propionic acidemia and methylcrotonylglycinuria: Evidence for cooperativity in biotin carboxylase (2004), J. Biol. Chem., 279, 15772-15778.
[de Queiroz 2007] de Queiroz, M.S.; Waldrop, G.L. Modeling and numerical simulation of biotin carboxylase kinetics: implications for half-sites reactivity (2007), J. Theor. Biol., 246, 167-175.
[Shen 2006] Shen, Y.; Chou, C.Y.; Chang, G.G.; Tong, L. Is dimerization required for the catalytic activity of bacterial biotin carboxylase? (2006), Mol. Cell, 22, 807-818.
[Nilsson Lill 2008] Nilsson Lill, S.O.; Gao, J.; Waldrop, G.L. Molecular dynamics simulations of biotin carboxylase (2008), J. Phys. Chem. B, 112, 3149-3156.
[Mochalkin 2008] Mochalkin, I.; Miller, J.R.; Evdokimov, A.; Lightle, S.; Yan, C.; Stover, C.K.; Waldrop, G.L. Structural evidence for substrate-induced synergism and half-sites reactivity in biotin carboxylase (2008), Protein Sci., 17, 1706-1718.
[Lee 2008] Lee, C.K.; Cheong, H.K.; Ryu, K.S.; Lee, J.I.; Lee, W.; Jeon, Y.H.; Cheong, C. Biotinoyl domain of human acetyl-CoA carboxylase: Structural insights into the carboxyl transfer mechanism (2008), Proteins, 72, 613-624.
[Mochalkin 2009] Mochalkin, I.; Miller, J.R.; Narasimhan, L.; Thanabal, V.; Erdman, P.; Cox, P.B.; Prasad, J.V.; Lightle, S.; Huband, M.D.; Stover, C.K. Discovery of antibacterial biotin carboxylase inhibitors by virtual screening and fragment-based approaches (2009), ACS Chem. Biol., 4, 473-483.
[Chou 2009] Chou, C.Y.; Yu, L.P.; Tong, L. Crystal structure of biotin carboxylase in complex with substrates and implications for its catalytic mechanism (2009), J. Biol. Chem., 284, 11690-11697.
[Miller 2009] Miller, J.R.; Dunham, S.; Mochalkin, I.; Banotai, C.; Bowman, M.; Buist, S.; Dunkle, B.; Hanna, D.; Harwood, H.J.; Huband, M.D.; Karnovsky, A.; Kuhn, M.; Limberakis, C.; Liu, J.Y.; Mehrens, S.; Mueller, W.T.; Narasimhan, L.; Ogden, A.; Ohren, J.; Prasad, J.V.; Shelly, J.A.; Skerlos, L.; Sulavik, M.; Thomas, A class of selective antibacterials derived from a protein kinase inhibitor pharmacophore (2009), Proc. Natl. Acad. Sci. USA, 106, 1737-1742.
[Bordelon 2009] Bordelon, T.; Nilsson Lill, S.; Waldrop, G. The utility of molecular dynamics simulations for understanding site-directed mutagenesis of glycine residues in biotin carboxylase (2009), Proteins Struct. Funct. Bioinform., 74, 808-819.
[Tong 2013] Tong, L. Structure and function of biotin-dependent carboxylases (2013), Cell. Mol. Life Sci., 70, 863-891.
[Smith 2012] Smith, A.C.; Cronan, J.E. Dimerization of the bacterial biotin carboxylase subunit is required for acetyl coenzyme A carboxylase activity in vivo (2012), J. Bacteriol., 194, 72-78.
[Chou 2011] Chou, C.Y.; Tong, L. Structural and biochemical studies on the regulation of biotin carboxylase by substrate inhibition and dimerization (2011), J. Biol. Chem., 286, 24417-24425.
[Novak 2011] Novak, B.; Moldovan, D.; Waldrop, G.; De Queiroz, M. Behavior of the ATP grasp domain of biotin carboxylase monomers and dimers studied using molecular dynamics simulations (2011), Proteins, 79, 622-632.
[Broussard 2013] Broussard, T.C.; Kobe, M.J.; Pakhomova, S.; Neau, D.B.; Price, A.E.; Champion, T.S.; Waldrop, G.L. The three-dimensional structure of the biotin carboxylase-biotin carboxyl carrier protein complex of E. coli acetyl-CoA carboxylase (2013), Structure, 21, 650-657.
[Brylinski 2014] Brylinski, M.; Waldrop, G.L. Computational redesign of bacterial biotin carboxylase inhibitors using structure-based virtual screening of combinatorial libraries (2014), Molecules, 19, 4021-4045 .